Biosynthesis of virginiamycin S1 in Streptomyces virginiae

Organism: Streptomyces virginiae (NCBI taxon 1961)
Biosynthetic class: NRPS, Type I; PKS
Locus: AB283030.2
Annotation: completeness unknown, quality questionable.

Compounds
virginiamycin S1: C43H49N7O10, 823.3541 Da; SMILES [H][C@@]12CCCN1C(=O)[C@@]([H])(CC)NC(=O)[C@@]([H])(NC(=O)C1=C(O)C=CC=N1)[C@@]([H])(C)OC(=O)[C@@]([H])(NC(=O)[C@]1([H])CC(=O)CCN1C(=O)[C@]([H])(CC1=CC=CC=C1)N(C)C2=O)C1=CC=CC=C1; bioactivity: antibacterial; database ids npatlas:NPA09403

Genes, in cluster order
visF (BAF50710.1; 397 aa, - strand): non ribosomal peptide synthetase for virginiamycin S. predicted role: biosynthetic, additional; domain order Cglyc
visE (BAF50711.1; 2671 aa, - strand): non ribosomal peptide synthetase for virginiamycin S. predicted role: biosynthetic; domain order Condensation_Starter - AMP-binding - PCP - Condensation_LCL - AMP-binding - PCP - Epimerization - TIGR01720 - NRPS-COM_Cterm
vmsT (BAF50712.1; 277 aa, - strand): putative two component regulator. predicted role: regulatory
virN (BAF50713.1; 406 aa, + strand): Favin-dependent oxidoreductase. predicted role: other
virM (BAF50714.1; 435 aa, + strand): Sarcosine oxidase. predicted role: biosynthetic, additional; domains DAO
vmsS (BAF50715.1; 329 aa, + strand): pathway specific regulatory protein. predicted role: regulatory
varL (BAF50716.2; 557 aa, - strand): ABC-transporter protein. predicted role: transport
virK (BAF50717.1; 302 aa, - strand): 4-phosphopantetheinyl transferase. predicted role: biosynthetic, additional; domain order ACPS
virJ (BAF50718.1; 267 aa, - strand): thioesterase. predicted role: biosynthetic, additional; domain order Thioesterase
virI (BAF50719.1; 295 aa, - strand): acyltransferase. predicted role: biosynthetic; domain order PKS_AT
virH (BAF50720.1; 2589 aa, - strand): hybrid non ribosomal peptide synthetase-polyketide synthase. predicted role: biosynthetic; domain order Heterocyclization - Heterocyclization - AMP-binding - PP-binding - PP-binding - PKS_KS(Trans-AT-KS) - PP-binding
virG (BAF50721.1; 1207 aa, - strand): hybrid non ribosomal peptide synthetase-polyketide synthase. predicted role: biosynthetic; domain order PKS_KR - PP-binding - PKS_KS(Trans-AT-KS) - Trans-AT_docking - PKS_PP
virF (BAF50722.1; 747 aa, - strand): polyketide synthase. predicted role: biosynthetic, additional; domain order PKS_KS(Trans-AT-KS) - PKS_DHt
virE (BAF50723.1; 250 aa, - strand): enoyl-CoA hydratase. predicted role: biosynthetic, additional; domain order ECH
virD (BAF50724.1; 246 aa, - strand): enoyl-CoA hydratase. predicted role: biosynthetic, additional; domain order ECH
virC (BAF50725.1; 417 aa, - strand): HMG-CoA synthase-like protein. predicted role: biosynthetic, additional
virB (BAF50726.1; 446 aa, - strand): alpha-ketoacyl-acyl carrier protein. predicted role: biosynthetic; domain order PKS_KS(Iterative-KS)
virA (BAF50727.1; 6964 aa, - strand): hybrid polyketide synthase-non ribosomal peptide synthetase. predicted role: biosynthetic; domain order PKS_KS(Trans-AT-KS) - PKS_DHt - PKS_KR - cMT - PP-binding - PKS_PP - PKS_KS(Trans-AT-KS) - PKS_DHt - PKS_DH2 - PKS_KR - PKS_PP - Condensation_LCL - AMP-binding - PCP - PKS_KS(Hybrid-KS) - PKS_DH2 - PKS_KR - PKS_PP - PKS_KS(Trans-AT-KS) - PKS_DHt - ACP_beta - ACP_beta

Assembly line
Modules named Unk have no recorded position, so they may be out of order or listed twice.
Module Unk01 on visE (NRPS type1): adenylation selecting threonine [Structure-based inference; Homology]
Module Unk02 on visE (NRPS type1): adenylation selecting 2-aminobutyric acid [Structure-based inference; Homology]
Module Unk03 on virH (NRPS type1): adenylation selecting serine [Structure-based inference; Homology; Sequence-based prediction]
Module Unk04 on virA (NRPS type1): adenylation selecting glycine [Structure-based inference; Sequence-based prediction; Knock-out studies]

References: PMID 17350183